Vitamin D3 receptor (gene VDR, UniProt P11473, HMDBP01798, locus 12q13.11); also called 1,25-dihydroxyvitamin D3 receptor, Nuclear receptor subfamily 1 group I member 1, VDR

Organism: Homo sapiens
Location: Nucleus
General function: Involved in sequence-specific DNA binding transcription factor activity
Specific function: Nuclear hormone receptor. Transcription factor that mediates the action of vitamin D3 by controlling the expression of hormone sensitive genes. Regulates transcription of hormone sensitive genes via its association with the WINAC complex, a chromatin-remodeling complex. Recruited to promoters via its interaction with the WINAC complex subunit BAZ1B/WSTF, which mediates the interaction with acetylated histones, an essential step for VDR-promoter association. Plays a central role in calcium homeostasis
Domains: Hormone_recep (PF00104), zf-C4 (PF00105)

Associated metabolites
Calcium; Calcitriol; Calcidiol (PMID 15503649, 11752352); Vitamin D3 (PMID 15503649, 11752352, 20435140); Ergocalciferol (PMID 17218095, 16949927, 17519354, 20525913, 20091647, 18290715, 17440943, 17207992, 11752352); Paricalcitol (PMID 17139284, 17016423, 16076355, 19494617, 20204178, 11752352); Dihydrotachysterol (PMID 17139284, 17016423, 8380156, 1336906, 20525913, 11752352); Alfacalcidol (PMID 15503649, 11752352, 20435140); Calcipotriol (PMID 17139284, 17016423, 11752352)

Gene Ontology
Component: intracellular membrane-bounded organelle; nucleus; membrane-bounded organelle; organelle
Function: cation binding; sequence-specific dna binding transcription factor activity; steroid hormone receptor activity; ligand-dependent nuclear receptor activity; sequence-specific dna binding; nucleic acid binding; zinc ion binding; transition metal ion binding; molecular transducer activity; signal transducer activity; dna binding; metal ion binding; ion binding; receptor activity; binding
Process: regulation of macromolecule metabolic process; biological regulation; regulation of biological process; regulation of metabolic process; regulation of gene expression; regulation of transcription; regulation of transcription, dna-dependent

References
PMID 14702039, PMID 15489334, PMID 10866662, PMID 9267036, PMID 2835767, PMID 1324736, PMID 9212063, PMID 1850412, PMID 16252006, PMID 10678179, PMID 11344298, PMID 11980721, PMID 15055995, PMID 15225774, PMID 15728261, PMID 16913708, PMID 2849209, PMID 8381803, PMID 1652893, PMID 2177843, PMID 8106618, PMID 8392085, PMID 7828346, PMID 8675579, PMID 8961271, PMID 9005998, PMID 15032981